Extracellular exchange in Klebsiella pneumoniae subsp. pneumoniae MGH 78578
Subsystem of iYL1228, a genome-scale metabolic model of Klebsiella pneumoniae subsp. pneumoniae MGH 78578. It holds 289 reactions.

Boundary reactions, extracellular space, leaves the system: Cadmium; Cobinamide; Cob(I)alamin; Cys Gly C5H10N2O3S; Cellobiose; Choline C5H14NO; (S)-Propane-1,2-diol; 1,3-Propanediol; 1,4-alpha-D-glucan; 1,5-Diaminopentane; 2',3'-Cyclic AMP; 2',3'-Cyclic CMP; 2',3'-Cyclic GMP; Citrate; 2',3'-Cyclic UMP; 2,3-diaminopropionate; Meso-2,6-Diaminoheptanedioate; 2-Dehydro-3-deoxy-D-gluconate; CMP C9H12N3O8P; 3,4-Dihydroxyphenylacetaldehyde; Glycerol 2-phosphate; 3 AMP C10H12N5O7P; 3 CMP C9H12N3O8P; Guanosine 3 phosphate C10H12N5O8P; 3-hydroxycinnamic acid; 3-(3-hydroxy-phenyl)propionate; Core oligosaccharide lipid A; L-Carnitine; Cytosine; Cu+; Hydrogen cyanide; Cyanate; 3 UMP C9H11N2O9P; 4-Aminobutanoate; Glycerol 3-phosphate; 4-Hydroxyphenylacetaldehyde; D-Cysteine; L-Cysteine; Cytidine; Glycolate C2H3O3; Deoxyadenosine; 4-Hydroxyphenylacetate; GMP C10H12N5O8P; 5-Dehydro-D-gluconate; DAMP C10H12N5O6P; Decanoate (n-C10:0); L-alanine-D-glutamate-meso-2,6-diaminoheptanedioate; DCMP C9H12N3O7P; Guanosine; Deoxycytidine; Dodecanoate (n-C12:0); DGMP C10H12N5O7P; Deoxyguanosine; L-alanine-D-glutamate-meso-2,6-diaminoheptanedioate-D-alanine; D-Arabitol; Acetate; Acetaldehyde; N-Acetyl-D-galactosamine; N-Acetyl-D-galactosamine 1-phosphate; Dihydroxyacetone; Oxidized glutathione; Diacetyl C4H6O2; DIMP C10H12N4O7P; N-Acetyl-D-glucosamine; N-Acetyl-D-glucosamine 1-phosphate; Deoxyinosine; N-Acetyl-D-mannosamine; Reduced glutathione; N-Acetylmuramate; Dimethyl sulfide; Dimethyl sulfoxide; 4-Amino-4-deoxy-L-arabinose modified core oligosaccharide lipid A; Dopamine; GTP C10H12N5O14P3; DTMP C10H13N2O8P; O-Acetyl-L-serine; DUMP C9H11N2O8P; Adenine; Guanine; Adenosine; Adenosylcobalamin; Deoxyuridine; Ethanolamine; Ethanesulfonate; Silver; Ethanol; D-Fructose 6-phosphate; Formaldehyde; Agmatine; 2-Oxoglutarate; Beta-Alanine; D-Alanine; L-Alanine; D-Alanyl-D-alanine; Ferric 2,3-dihydroxybenzoylserine; Fe(III)hydroxamate; Ferrichrome; D-Allose; AMP C10H12N5O7P; Fe-enterobactin; N-Acetyl-D-glucosamine(anhydrous)N-Acetylmuramic acid; Generic ferrioxamine-Fe-III; L-Arabinose; Hydrogen; L-Arginine; Formate; L-Ascorbate; D-Fructose; Fructoselysine; L-Asparagine; Arsenite; Hydrogen peroxide; L-Aspartate; D-Fructuronate; L-Fucose; R R 2 3 Butanediol C4H10O2; Hydrogen sulfide; Butyrate (n-C4:0); Fumarate; D-Glucose 1-phosphate; Butanesulfonate; Hepta-acylated core oligosaccharide lipid A (E. coli); Benzoate; Sn-Glycero-3-phosphocholine; Sn-Glycero-3-phosphoethanolamine; Hepta-acylated KDO(2)-lipid (A); Glycerophosphoglycerol; Sn-Glycero-3-phospho-1-inositol; Glycerophosphoserine; (R)-Pantothenate; D-Glucose 6-phosphate; Propionate (n-C3:0); D-Galactose; Hexadecanoate (n-C16:0); Beta D-Galactose; Propanal; Phenylpropanoate; Phosphonate; Alpha-D-Galactose 1-phosphate; Hexadecenoate (n-C16:1); D-Galactarate; D-Galactonate; L-Galactonate; Galactitol; L-Proline; L-Prolinylglycine; Psicoselysine; O-Phospho-L-serine; D-Galacturonate; D-Glucosamine.
Boundary reactions, extracellular space, leaves the system: Putrescine; Mercury charged 2 Hg; Pyruvate; Alpha-D-Ribose 5-phosphate; D-Glucosamine 6-phosphate; GDP C10H12N5O11P2; Ribitol; L-Histidine; D-Ribose; L-Rhamnose; D-Gluconate; D-Glucarate; D-Sorbitol; D-Glucuronate; L-Homoserine; D-Glucuronate 1-phosphate; L-Glutamine; L-Glutamate; Glycine; D-Serine; L-Serine; Shikimate; Sulfur dioxide; Sulfite; D-Glyceraldehyde; Glycine betaine; Spermidine; Hexanoate (n-C6:0); Succinate; Sucrose C12H22O11; Sulfoacetate; Glycerol; (R)-Glycerate; Hypoxanthine; L-tartrate; Taurine C2H7NO3S; Thiocyanate; L-Idonate; Thiamin; L-Threonine; L-Isoleucine; L-Threonine O-3-phosphate; Thymine C5H6N2O2; IMP C10H11N4O8P; Thymidine C10H14N2O5; Indole; Trimethylamine; Trimethylamine N-oxide; Trehalose; Myo-Inositol; L-Tryptophan; Thiosulfate; Inosine; Tetradecanoate (n-C14:0); Tetradecenoate (n-C14:1); Isethionic acid; Tyramine; L-Tyrosine; Phosphotyrosine; UDP-N-acetyl-D-glucosamine; UDP-N-acetyl-D-galactosamine; UDPglucose; UDPgalactose; KDO(2)-lipid IV(A); UDP-D-glucuronate; UMP C9H11N2O9P; D-Lactate; Uracil; Urea CH4N2O; L-Lactate; Uridine; L-Valine; Lactose C12H22O11; Xanthine; Xanthosine 5'-phosphate; Xanthosine; L-Leucine; D-Xylose; L-Xylulose; KDO(2)-lipid (A); Cold adapted KDO(2)-lipid (A); L-Lysine; L-Lyxose; D-Malate; L-Malate; Maltose C12H22O11; Maltohexaose; Maltopentaose; Maltotriose C18H32O16; Maltotetraose; D-Mannose; D-Mannose 6-phosphate; 2(alpha-D-Mannosyl)-D-glycerate; Melibiose C12H22O11; D-Methionine; L-Methionine; L-methionine-R-sulfoxide; L-Methionine Sulfoxide; S-Methyl-L-methionine; D-Mannitol; Methanesulfonate; Nitrous oxide; Nicotinate; Nickel; NMN C11H14N2O8P; Nitric oxide; Nitrite; Nitrate; Superoxide anion; Octadecanoate (n-C18:0); Octadecenoate (n-C18:1); Octanoate (n-C8:0); Ornithine; Orotate C5H3N2O4; Phenylacetaldehyde; Phenethylamine; L-Phenylalanine; Protoheme C34H30FeN4O4.
Boundary reactions, extracellular space, both ways: Calcium; Chloride; CO2; Co2+; Copper; H+; Fe2+; Iron (Fe3+); H2O; Phosphate; D-Glucose; Sulfate; Tungstate; Potassium; Zinc; Magnesium; Manganese; Molybdate; Sodium; Ammonium; O2.